Metabolic potential of the imperfect denitrifier Candidatus Desulfobacillus denitrificans in an anammox bioreactor
Metabolic potential of the imperfect denitrifier Candidatus Desulfobacillus denitrificans in an anammox bioreactor. Takashi Okubo, et al. Microbiologyopen. 2021 Aug;10(4):e1227. PMC8402940, F4

Carbohydrate metabolism pathway. The dotted arrow represents the missing enzyme. Blue, brown, and green lines show the flow of Embden‐Meyerhof (M00001), pentose phosphate (M0004), and Entner‐Doudoroff (M00008) pathways, respectively. Dashed lines show missing reaction steps. Blue and green lines show reversible and irreversible reactions respectively. The brown line shows the reactions focused on in this study

Text mining of the figure suggests these Homo sapiens genes: NR3C2, PFKL, PFKM, PFKP, PTPN5
